MNXR198284: 5-amino-4-imidazolecarboxamide phosphoribosyltransferase

Reaction: 5-amino-1-(5-phospho-beta-D-ribosyl)imidazole-4-carboxamide (MNXM1103365) + diphosphate (MNXM11) = 5-phospho-alpha-D-ribose 1-diphosphate (MNXM1104453) + 5-amino-4-imidazolecarboxyamide (MNXM1371734)
Mass and charge balanced.
Compounds:
- 5-amino-1-(5-phospho-beta-D-ribosyl)imidazole-4-carboxamide (MNXM1103365; chebi:58475), C9H13N4O8P, charge -2, SMILES NC(=O)C1=C(N)N([C@@H]2O[C@H](COP(=O)([O-])[O-])[C@@H](O)[C@H]2O)C=N1
- diphosphate (MNXM11; chebi:33019), HO7P2, charge -3, SMILES [H]OP(=O)([O-])OP(=O)([O-])[O-]
- 5-phospho-alpha-D-ribose 1-diphosphate (MNXM1104453; chebi:58017), C5H8O14P3, charge -5, SMILES O=P([O-])([O-])OC[C@H]1O[C@H](OP(=O)([O-])OP(=O)([O-])[O-])[C@H](O)[C@@H]1O
- 5-amino-4-imidazolecarboxyamide (MNXM1371734; metacycM:CPD-3762), C4H6N4O, charge 0, SMILES NC(=O)C1N=CN=C1N
EC numbers: 2.4.2.7 (adenine phosphoribosyltransferase)

The same reaction in each source database:
- MetaCyc RXN-14270 (5-amino-4-imidazolecarboxamide phosphoribosyltransferase): 5-amino-1-(5-phospho-D-ribosyl)imidazole-4-carboxamide + diphosphate <= 5-amino-4-imidazolecarboxyamide + 5-phospho-alpha-D-ribose 1-diphosphate
